p53 regulates HSC quiescence
The p53 pathway in hematopoiesis: lessons from mouse models, implications for humans. Vinod Pant, et al. Blood. 2012 Dec 20;120(26):5118-5127. PMC3537308, Figure 2

p53 regulates HSC quiescence. (A) Under homeostatic conditions, p53 regulates HSC quiescence mediated by Gfi-1 and Necdin and maintains HSC self-renewal by an unknown mechanism. (B) Under stress conditions, enhanced p53 activity promotes transcription of downstream targets, which trigger cell cycle arrest, senescence, or apoptosis. p53 also transactivates Pig genes, which induce ROS levels and promote p53 stability.
